Possible Homo sapiens genes, matched automatically to the figure's text: PIK3R1, PIK3R2, ARHGEF7, CBFA2T2, PPP1R13B, PPP1R12C, CUX1, SART3, PDK1, PDPK1, MTOR, RPTOR, PTEN, AKT1, AKT2, AKT3, MAPKAP1, RICTOR, MLST8

Caption: PI3K/AKT/MTOR signaling pathway
Paper: Developments in Genetics: Better Management of Ovarian Cancer Patients. Ovidiu-Virgil Maioru, et al. Int J Mol Sci. 2023 Nov;24(21). PMC10647767, F3
Pathway figure: Developments in Genetics: Better Management of Ovarian Cancer Patients
